Regulog: FnrN - Sphingomonadales
Species: Sphingomonadales
Database: RegPrecise 3
Biological process: Oxidative stress response; Nitrogen fixation
Effector: Oxygen
Regulator family: CRP
Regulator type: Transcription factor
Regulation mode: activator (repressor)
Genomes: Erythrobacter sp. NAP1 (12 genes); Novosphingobium aromaticivorans DSM 12444 (12 genes); Sphingopyxis alaskensis RB2256 (11 genes); Sphingomonas wittichii RW1 (7 genes); Sphingobium japonicum UT26S (10 genes)
Most common sites: GCATTGACCTGGATCAATGC, AAATTGATCTGGATCAATGC, GCATTGATCCAGGTCAATGC, GATTTGATCTGGCGCAAAGA, AACTTGATCTGAGTCAAACA, GTTTTGACATCCGTCAACGC

Regulated gene orthologs, most conserved first:
- ccoN (Cytochrome c oxidase subunit CcoN (EC 1.9.3.1)): 5 of 5 genomes (NAP1_15803, Saro_2578, Sala_1676, Swit_1801, SJA_C2-00670)
- ccoO (Cytochrome c oxidase subunit CcoO (EC 1.9.3.1)): 5 of 5 genomes (NAP1_15808, Saro_2577, Sala_1675, Swit_1800, SJA_C2-00680)
- ccoQ (Cytochrome c oxidase subunit CcoQ (EC 1.9.3.1)): 5 of 5 genomes (NAP1_15813, Saro_2576, Sala_1674, Swit_1799, SJA_C2-00690)
- ccoP (Cytochrome c oxidase subunit CcoP (EC 1.9.3.1)): 5 of 5 genomes (NAP1_15818, Saro_2575, Sala_1673, Swit_1798, SJA_C2-00700)
- ccoI (Type cbb3 cytochrome oxidase biogenesis protein CcoI; Copper-translocating P-type ATPase (EC 3.6.3.4)): 5 of 5 genomes (NAP1_15833, Saro_2572, Sala_1670, Swit_1796, SJA_C2-00730)
- ccoS (Type cbb3 cytochrome oxidase biogenesis protein CcoS, involved in heme b insertion): 5 of 5 genomes (NAP1_15838, Saro_2571, Sala_1669, Swit_1795, SJA_C2-00740)
- ompW (Outer membrane protein W precursor): 4 of 5 genomes (NAP1_15793, Saro_2579, Sala_1677, SJA_C2-00650)
- ccoG (Type cbb3 cytochrome oxidase biogenesis protein CcoG, involved in Cu oxidation): 4 of 5 genomes (NAP1_15823, Saro_2574, Sala_1672, SJA_C2-00710)
- ccoH (Type cbb3 cytochrome oxidase biogenesis protein CcoH): 4 of 5 genomes (NAP1_15828, Saro_2573, Sala_1671, SJA_C2-00720)
- uspA (Predicted universal stress protein UspA): 3 of 5 genomes (NAP1_01820, Saro_0571, Sala_1679)
- fnrN (Nitrogen fixation and oxygen response transcriptional regulator FnrN, Crp family): 3 of 5 genomes (NAP1_15798, Saro_2581, SJA_C2-00660)
- hemN (Coproporphyrinogen III oxidase, oxygen-independent (EC 1.3.99.22)): 3 of 5 genomes (NAP1_15848, Saro_2569, Sala_1668)
- ccoX (Predicted integral membrane protein CcoX): 1 of 5 genomes (Swit_1797)
